Reaction: 4 H(+) + 4 ADP + 4 L-glutamate + adenosylcob(III)yrate + 4 phosphate = 4 L-glutamine + 4 ATP + adenosylcob(III)yrinate a,c-diamide + 4 H2O
Mass and charge balanced.

The same reaction in each source database:
- KEGG: Adenosyl cobyrinate a,c diamide + 4 L-Glutamine + 4 ATP + 4 H2O <=> Adenosyl cobyrinate hexaamide + 4 L-Glutamate + 4 Orthophosphate + 4 ADP
- MetaCyc: adenosyl-cob(III)yrinate a,c-diamide + 4 L-glutamine + 4 ATP + 4 H2O => 4 H+ + 4 L-glutamate + adenosylcobyrate + 4 ADP + 4 phosphate
- Rhea: adenosylcob(III)yrinate a,c-diamide + 4 L-glutamine + 4 ATP + 4 H2O = adenosylcob(III)yrate + 4 L-glutamate + 4 ADP + 4 phosphate + 4 H(+)
- ModelSEED: 4 H2O + 4 ATP + 4 L-Glutamine + Adenosyl cobyrinate diamide = 4 ADP + 4 Phosphate + 4 L-Glutamate + 4 H+ + Adenosylcobyric acid

Names: R05225; 5'-deoxy-5'-adenosylcobyrinic-acid-a,c-diamide:L-glutamine amido-ligase; Ado-cobyric acid synthase [glutamine hydrolyzing]; CobQ; adenosylcobyric acid synthase (glutamine-hydrolysing); adenosylcobyrinic-acid-a,c-diamide:L-glutamine amido-ligase (ADP-forming); cobyric acid synthase; adenosylcobyric acid synthase (glutamine-hydrolyzing)
EC numbers: 6.3.5.10 (adenosylcobyric acid synthase (glutamine-hydrolyzing))
Source identifiers: KEGG R05225, MetaCyc R345-RXN, Rhea 23256, ModelSEED rxn03540
MetaNetX MNXR149178
